Reaction: acyl-ACP(n) + H2O = Carboxylic acid + ACP
Not balanced or not checked.

The same reaction in each source database:
- ModelSEED: H2O + acyl-ACP(n) = Carboxylic acid + ACP

Names: rbs_121

Source identifiers: ModelSEED rxn11049
MetaNetX MNXR136443
